A lipid-related gene of Rattus norvegicus (LIPID MAPS Proteome Database).

EC Number: 2.7.1.158
Catalytic Activity: ATP + 1D-myo-inositol 1,3,4,5,6- pentakisphosphate = ADP + 1D-myo-inositol hexakisphosphate
Function: Phosphorylates Ins(1,3,4,5,6)P5 at position 2 to form Ins(1,2,3,4,5,6)P6 (InsP6 or phytate). InsP6 is involved in many processes such as mRNA export, non-homologous end-joining, endocytosis, ion channel regulation. It also protects cells from TNF-alpha-induced apoptosis
Similarity: Belongs to the IPK1 type 2 family
Subcellular Location: Cytoplasm . Nucleus .
KEGG pathways: Inositol phosphate metabolism; Metabolic pathways; Phosphatidylinositol signaling system
GO function: ATP binding (IEA); inositol pentakisphosphate 2-kinase activity (ISS)
GO process: inositol phosphorylation (ISS)
GO component: cytoplasm (IEA); nucleus (IEA)
Domains: Inositol-pentakisphosphate 2-kinase

This is Ippk, inositol 1,3,4,5,6-pentakisphosphate 2-kinase (Rattus norvegicus).